A KEGG ortholog group

Diseases
- Meckel syndrome (H00261)

Functional classification
- KEGG Orthology (KO) > Brite Hierarchies > Protein families: signaling and cellular processes > Cilium and associated proteins
- Cilium and associated proteins > Primary cilia and associated proteins > MKS complex

Name of this ortholog: thioredoxin domain-containing protein 15
KEGG ortholog K25389
Symbol: TXNDC15

Genes in model organisms
- Homo sapiens (human): TXNDC15
- Mus musculus (house mouse): Txndc15
- Drosophila melanogaster (fruit fly): bug
- Caenorhabditis elegans (nematode): C53D6.4
- Rattus norvegicus (rat): Txndc15
- Danio rerio (zebrafish): txndc15

References
- Shaheen R et al. Characterizing the morbid genome of ciliopathies. Genome Biol 17:242 (2016) doi:10.1186/s13059-016-1099-5
